Organism: Streptococcus agalactiae 2603V/R
Source: RegPrecise 3
Regulator type: Transcription factor
Regulation mode: repressor
Size: 11 genes in 3 operons
Method: comparative genomics reconstruction; positions are relative to the first gene's start codon

Regulated operons:
Operon nrdD-SDEG_2077-ysjB-SAG2083-nrdG
  Sites: AATCAATATATTGTGT at -118 (score 5.7); ACACAATATATTGATT at -86 (score 5.8)
  nrdD (SAG2086): Ribonucleotide reductase of class III (anaerobic), large subunit (EC 1.17.4.2)
  SDEG_2077 (SAG2085): Conserved hypothetical protein
  ysjB (SAG2084): Predicted oxidoreductase
  SAG2083: Predicted acetyltransferase (EC 2.3.1.-)
  nrdG (SAG2082): Ribonucleotide reductase of class III (anaerobic), activating protein (EC 1.97.1.4)
Operon nrdF1-nrdI1-nrdE1
  Sites: ACACAAGATATAGTGG at -274 (score 5.2); ACACAAAACTTTGTGT at -242 (score 4.3)
  nrdF1 (SAG0418): Ribonucleotide reductase of class Ib (aerobic), beta subunit (EC 1.17.4.1)
  nrdI1 (SAG0419): Ribonucleotide reduction protein NrdI
  nrdE1 (SAG0420): Ribonucleotide reductase of class Ib (aerobic), alpha subunit (EC 1.17.4.1)
Operon ndrH-nrdE-nrdF
  Site: ACACTATATATTGTGT at -93 (score 5.9)
  ndrH (SAG0820): Glutaredoxin-like protein NrdH
  nrdE (SAG0819): Ribonucleotide reductase of class Ib (aerobic), alpha subunit (EC 1.17.4.1)
  nrdF (SAG0818): Ribonucleotide reductase of class Ib (aerobic), beta subunit (EC 1.17.4.1)

Regulon: NrdR regulon
Biological process: Deoxyribonucleotide biosynthesis
Effector: Deoxyribonucleotides
Regulator family: NrdR
Regulator locus tag: SAG1623
Regulog: NrdR - Streptococcaceae
